Complement cascade in the regulation of neuroinflammation, nociceptive sensitization, and pain
The complement cascade in the regulation of neuroinflammation, nociceptive sensitization, and pain. Charles A. Warwick, et al. J Biol Chem. 2021 Sep;297(3):101085. PMC8446806, F1

The complement system integrates distinct stimuli into a unified immunological response. The three pathways of complement activation, Classical (blue), Lectin (yellow), and Alternative (green), are activated by distinct perturbations to organism homeostasis such as antibody-based recognition of antigens or danger-associated molecular patterns (DAMPs), to drive a cascade of enzymatic activity merging in the terminal pathway (red). The cumulative result is the production of membrane-bound fragments (e.g., C3b and C5b) and soluble factors (e.g., C3a and C5a) that activate signaling through surface receptors (purple) that are highly expressed on immune and glial cells, and to a lesser extent, on neurons. Uncontrolled activation of the terminal pathway also promotes assembly of the cell-lysing terminal pathway complete complex (TPCC), also known as the membrane attack complex (MAC), which is regulated by multiple steric inhibitors and proteases (gray). This system controls the formation of complement products, their activity once formed and proteolytic degradation. A key component of the system is the amplification loop within the alternative pathway, which provides a positive feedback loop to ensure maximal activation of complement when appropriately triggered. However, this loop can also exacerbate complement-induced pathology under the conditions when complement inhibitors are dysregulated. Linked pain states are highlighted in red square brackets and include postsurgical pain, pain associated with peripheral nerve injury (PNI), complex regional pain syndrome (CRPS), and arthritic pain, as well as pain associated with paroxysmal nocturnal hemoglobinuria (PNH), hereditary angioedema (HAE), ankylosing spondylitis (AS), and chemotherapy-induced peripheral neuropathy (CIPN). In this context, CIPN also includes a painful condition associated with the use of anti-ganglioside-GD2 antibody for treating neuroblastoma cancer (, , ).

Possible Homo sapiens genes, matched automatically to the figure's text: C5AR1, C5AR2, C1R, C1S, C2, C4B, C6, VTN, MASP1, C7, CR1, C3, C9, CR2
